MIBiG BGC0002849: Luteodienoside A, Luteodiene A

Organism: Aspergillus luteorubrus  MST-FP2246 (NCBI taxon 2715282)
Biosynthetic class: PKS, Type II highly reducing
Locus: OR597289.1, positions 1-24542. Evidence linking the locus to the compound: Heterologous expression [doi:10.1039/D3SC05008D]
Annotation: completeness complete, quality high, entry pending.

Compounds
- Luteodienoside A: C23H38O13, 522.2312 Da; class Linear polyketide, Oligosaccharide; moieties Glucinol; SMILES O[C@H]1[C@H](OC(C(C)(C)[C@@H](O)/C(C)=C/C=C/C)=O)[C@@H](CO)O[C@@H](O[C@H]([C@H]2O)[C@H](O)[C@@H](O)[C@H](O)[C@@H]2O)[C@@H]1O; structure evidence: NMR [doi:10.1039/d3sc05008d]; Mass spectrometry [doi:10.1039/d3sc05008d]
- Luteodiene A: C11H18O3, 198.1256 Da; class Linear polyketide, Oligosaccharide; SMILES OC(C(C)(C)[C@@H](O)/C(C)=C/C=C/C)=O; structure evidence: NMR [doi:10.1039/d3sc05008d]; Mass spectrometry [doi:10.1039/d3sc05008d]

Genes, in cluster order
- ltbD (WWQ80776.1): LtbD
- ltbC (WWQ80775.1): LtbC. predicted role: biosynthetic, additional
- ltbA (WWQ80773.1): LtbA. predicted role: biosynthetic; domain order PKS_KS(Iterative-KS) - PKS_AT - PKS_DH - cMT - PKS_ER - PKS_KR - PKS_PP - cAT
- ltbB (WWQ80774.1): LtbB. predicted role: biosynthetic, additional; domains Glycos_transf_2
- ltbE (WWQ80777.1): LtbE. predicted role: transport

References: doi:10.1039/D3SC05008D, doi:10.1039/d3sc05008d